MNXR176418: L-ornithine N-acyltransferase

Reaction: a lyso-ornithine lipid (MNXM12147) + ACP (MNXM740696) = (R)-3-Hydroxyacyl-[acyl-carrier protein] (MNXM738489) + L-ornithine (MNXM741175)
Not balanced or not checked.
EC numbers: 2.3.1.-; 2.3.2.30 (L-ornithine N(alpha)-acyltransferase)

The same reaction in each source database:
- ModelSEED rxn22899 (L-ornithine N-acyltransferase; RXN-12431.c): Ornithine + (R)-3-Hydroxyacyl-[acyl-carrier protein] = ACP + LYSO-ORNITHINE-LIPIDS
